Recalling the modus operandi of chlorinations of π-systems by 7·Cl− the chlorination of aliphatic C-H bonds is likely to involve the in situ generation of B (Pathway a, )
PMC4116810
